scpA, methylmalonyl-CoA mutase (Escherichia coli K-12)

Lipid-related gene in the LIPID MAPS Proteome Database (LMP007737). Gene ID 945576. UniProt P27253.

Synonyms: ECK2913; JW2884; mcm; sbm; yliK
Summary: Part of a four gene operon encoding enzymes converting succinate to propionate. [More information is available at EcoGene: EG11444]. Methylmalonyl-CoA mutase (MCM) catalyzes the reversible, stereospecific interconversion of methylmalonyl-CoA to succinyl-CoA . [More information is available at EcoCyc: EG11444].
Catalytic Activity: (R)-methylmalonyl-CoA = succinyl-CoA. {ECO:0000269 PubMed:10769117, ECO:0000269 PubMed:11955068}.
Cofactor: Name=adenosylcob(III)alamin; Xref=ChEBI:CHEBI:18408; Evidence={ECO:0000269 PubMed:10769117, ECO:0000269 PubMed:11955068};
Function: Catalyzes the interconversion of succinyl-CoA and methylmalonyl-CoA. Could be part of a pathway that converts succinate to propionate. {ECO:0000269 PubMed:10769117, ECO:0000269 PubMed:11955068}.
Similarity: Belongs to the methylmalonyl-CoA mutase family. {ECO:0000305}.
Similarity: Contains 1 B12-binding domain. {ECO:0000255 PROSITE- ProRule:PRU00666}.
Subunit: Homodimer. Interacts with ArgK. {ECO:0000269 PubMed:18950999}.
KEGG pathways: Carbon metabolism; Glyoxylate and dicarboxylate metabolism; Metabolic pathways; Microbial metabolism in diverse environments; Propanoate metabolism; Valine, leucine and isoleucine degradation
BioCyc pathways: conversion of succinate to propionate; glutamate degradation VIII (to propionate); propionyl CoA degradation; pyruvate fermentation to propionate I
GO function: cobalamin binding (IDA); metal ion binding (IEA); methylmalonyl-CoA mutase activity (IDA)
Domains: Cobalamin (vitamin B12)-binding domain; Cobalamin (vitamin B12)-dependent enzyme, catalytic; Cobalamin (vitamin B12)-dependent enzyme, catalytic subdomain; Methylmalonyl-CoA mutase, C-terminal; Methylmalonyl-CoA mutase, alpha chain, catalytic; Methylmalonyl-CoA mutase, alpha/beta chain, catalytic